2-C-methyl-D-erythritol 2,4-cyclodiphosphate synthase (gene ISPF, UniProt C4Z8W9, HMDBP12212); also called MECDP-synthase, MECPP-synthase, MECPS

Organism: Agathobacter rectalis ATCC 33656
EC: 4.6.1.12
Specific function: Involved in the biosynthesis of isopentenyl diphosphate (IPP) and dimethylallyl diphosphate (DMAPP), two major building blocks of isoprenoid compounds. Catalyzes the conversion of 4-diphosphocytidyl-2-C-methyl-D-erythritol 2-phosphate (CDP-ME2P) to 2-C-methyl-D-erythritol 2,4-cyclodiphosphate (ME-CPP) with a corresponding release of cytidine 5-monophosphate (CMP).
Domains: YgbB (PF02542)

Pathways
Biosynthesis of secondary metabolites (map01110); isopentenyl diphosphate biosynthesis via DXP pathway; Terpenoid backbone biosynthesis (map00900)

Associated metabolites
2-C-Methyl-D-erythritol

Gene Ontology
Biological process: terpenoid biosynthetic process; isopentenyl diphosphate biosynthetic process, methylerythritol 4-phosphate pathway
Molecular function: metal ion binding; 2-C-methyl-D-erythritol 2,4-cyclodiphosphate synthase activity

References
PMID 19321416